Organism: Thermococcus kodakarensis (strain ATCC BAA-918 / JCM 12380 / KOD1) (Pyrococcus kodakaraensis (strain KOD1))

Sub-pathway: L-lysine from L-alpha-aminoadipate (Thermus route)
Step 3 of 5: Putative [LysW]-L-2-aminoadipate/[LysW]-L-glutamate phosphate reductase, gene lysY (TK0277), UniProt Q5JFW1, EC 1.2.1.103, 1.2.1.106
  [amino-group carrier protein]-C-terminal-N-(1-carboxy-5-oxopentan-1-yl)-L-glutamine + phosphate + NADP(+) = [amino-group carrier protein]-C-terminal-N-(1-carboxy-5-phosphooxy-5-oxopentan-1-yl)-L-glutamine + NADPH + H(+) [RHEA:41948]
  [amino-group carrier protein]-C-terminal-gamma-(L-glutamyl-5-semialdehyde)-L-glutamate + phosphate + NADP(+) = [amino-group carrier protein]-C-terminal-gamma-(5-phospho-L-glutamyl)-L-glutamate + NADPH + H(+) [RHEA:52668]
  Location: Cytoplasm
  Evidence for the pathway: by sequence model
Step 4 of 5: Putative [LysW]-aminoadipate semialdehyde/glutamate semialdehyde transaminase, gene lysJ (TK0275), UniProt Q5JFW3, EC 2.6.1.118, 2.6.1.124
  [amino-group carrier protein]-C-terminal-gamma-(L-lysyl)-L-glutamate + 2-oxoglutarate = [amino-group carrier protein]-C-terminal-N-(1-carboxy-5-oxopentan-1-yl)-L-glutamine + L-glutamate [RHEA:41952]
  [amino-group carrier protein]-C-terminal-gamma-(L-ornithyl)-L-glutamate + 2-oxoglutarate = [amino-group carrier protein]-C-terminal-gamma-(L-glutamyl-5-semialdehyde)-L-glutamate + L-glutamate [RHEA:52672]
  Cofactors: pyridoxal 5'-phosphate
  Location: Cytoplasm
  Evidence for the pathway: by sequence model
Step 5 of 5: Putative [LysW]-lysine/[LysW]-ornithine hydrolase, gene lysK (TK0274), UniProt Q5JFW4, EC 3.5.1.130, 3.5.1.132
  [amino-group carrier protein]-C-terminal-gamma-(L-lysyl)-L-glutamate + H2O = [amino-group carrier protein]-C-terminal-L-glutamate + L-lysine [RHEA:48684]
  [amino-group carrier protein]-C-terminal-gamma-(L-ornithyl)-L-glutamate + H2O = [amino-group carrier protein]-C-terminal-L-glutamate + L-ornithine [RHEA:52676]
  Cofactors: Zn(2+), Co(2+)
  Location: Cytoplasm
  Function: Catalyzes the release of L-lysine from [LysW]-gamma-L-lysine and the release of L-ornithine from [LysW]-L-ornithine.
  Evidence for the pathway: by sequence model

Pathway: L-lysine biosynthesis via AAA pathway (amino-acid biosynthesis) in Thermococcus kodakarensis (strain ATCC BAA-918 / JCM 12380 / KOD1) (Pyrococcus kodakaraensis (strain KOD1)).
